Left side:
- cytidine(61) in tRNA(Asp): GENERIC:12903; reactive part CMP residue (CHEBI:82748, position 61)
- S-adenosyl-L-methionine [S-adenosyl-L-methionine zwitterion]: CHEBI:59789; formula C15H23N6O5S, charge 1; SMILES C[S+](CC[C@H]([NH3+])C(=O)[O-])C[C@H]1O[C@@H](n2cnc3c(N)ncnc32)[C@H](O)[C@@H]1O
Right side:
- 5-methylcytidine(61) in tRNA(Asp): GENERIC:12906; reactive part 5-methylcytidine 5'-phosphate residue (CHEBI:74483, position 61)
- S-adenosyl-L-homocysteine [S-adenosyl-L-homocysteine zwitterion]: CHEBI:57856; formula C14H20N6O5S, charge 0; SMILES Nc1ncnc2c1ncn2[C@@H]1O[C@H](CSCC[C@H]([NH3+])C(=O)[O-])[C@@H](O)[C@H]1O
- H(+) [hydron]: CHEBI:15378; formula H, charge 1; SMILES [H+]
Reaction SMILES (left to right): *O[C@H]1[C@@H](O)[C@H](N2C=CC(N)=NC2=O)O[C@@H]1COP(*)(=O)[O-].C[S+](CC[C@H]([NH3+])C(=O)[O-])C[C@H]1O[C@@H](N2C=NC3=C2N=CN=C3N)[C@H](O)[C@@H]1O>>*O[C@H]1[C@@H](O)[C@H](N2C=C(C)C(N)=NC2=O)O[C@@H]1COP(*)(=O)[O-].NC1=NC=NC2=C1N=CN2[C@@H]1O[C@H](CSCC[C@H]([NH3+])C(=O)[O-])[C@@H](O)[C@H]1O.[H+]
Status: approved, chemically balanced.

Enzymes curated in Swiss-Prot (2 proteins, 1 organisms):
- Schizosaccharomyces pombe (strain 972 / ATCC 24843) (Fission yeast): trm4b, Multisite-specific tRNA:(cytosine-C(5))-methyltransferase trm4b (O13935; physiological direction left-to-right; curator inference; PMID:23074192); trm4a, Multisite-specific tRNA:(cytosine-C(5))-methyltransferase trm4a (Q9HGQ2; physiological direction left-to-right; curator inference; PMID:23074192)

Literature: PMID:23074192

These participants make up RHEA:51164: cytidine(61) in tRNA(Asp) + S-adenosyl-L-methionine = 5-methylcytidine(61) in tRNA(Asp) + S-adenosyl-L-homocysteine + H(+)
Gene Ontology function: GO:0016428 tRNA (cytidine-N5)-methyltransferase activity
Specific form of: a cytidine in tRNA + S-adenosyl-L-methionine = a 5-methylcytidine in tRNA + S-adenosyl-L-homocysteine + H(+) (RHEA:61468)
